Subunit: CCP110
Organism: Homo sapiens

Complexes listed under this subunit:
1. CCP110-CEP290 complex: CEP290, CCP110 [CORUM; PMID 18694559]